Protein complexes predicted from mass spectrometry experiments, hu.MAP 3.0, confidence level 3 of 6 (1 is the highest)
Organism: Homo sapiens

Complex 08000.1: RBM47, RBM45, RBM46
Complex 08001.1: BCAR3, CCDC25
Complex 08002.1: AHCTF1, TMEM209
Complex 08003.1: DDX3Y, BUD23, SERBP1, TSLIG3A
Complex 08004.1: LEP, LEPR, C22orf23
Complex 08005.1: AP4M1, CLEC4G, TEPSIN
Complex 08006.1: SLC9A1, AOC3
Complex 08007.1: ABCA7, LEMD2, LSM14A, FNDC3A
Complex 08008.1: GRXCR1, SCIN
Complex 08009.1: USP2, NPSR1, IL38
Complex 08010.1: ASPH, STEAP3, MCU
Complex 08011.1: RASAL1, AGA, SH2D3A, RHCG
Complex 08012.1: TMEM31, VPS13D, UBQLN4, UBQLN2, UBQLN1
Complex 08013.1: GYG2, STBD1, PYGL, PYGB, AGL, GYS2, PPP1R3F, PPP1R3C
Complex 08014.1: HAS3, SLITRK5, ENPP1, SLC39A4, SLC27A1, PIGW, TMEM143, ELOVL2
Complex 08015.1: FGFBP1, SPATS2, TRIM56
Complex 08016.1: ERN1, GRIN1, HGSNAT, POFUT3, PIGX, TMEM158, ASIC4, GABRQ
Complex 08017.1: KLRD1, OSBPL6
Complex 08018.1: RADIL, ADGRL3, FLRT3, FLRT1
Complex 08019.1: PSG1, CELSR3, PSG8
Complex 08020.1: ZNF253, FAXC, NIPBL, PGBD2, MAU2
Complex 08021.1: EGR1, NAB1, NAB2
Complex 08022.1: SOD3, ECSIT
Complex 08023.1: RPS27, EEFSEC, RPS27L
Complex 08024.1: MT-CO2, COX4I1, COX6B1, COX5A
Complex 08025.1: CCDC124, SPIN2A
Complex 08026.1: CCNB2, TRIM49, CCNA2, RBL1, CKS2, CKS1B, CCNA1, RBL2, EP300, SKP2, CREBBP, PKMYT1, SCAPER, CDT1
Complex 08027.1: HNRNPH3, HNRNPA3, HNRNPA0, TNK1, HNRNPD, HNRNPAB, FAM120A, RALY
Complex 08028.1: ZFP41, LRP1B, FBLN5
Complex 08029.1: ZNF213, ZNF500, ZSCAN22, ZSCAN20, ZNF165, ZNF174, ZSCAN23, ZKSCAN2, ZNF449, ZSCAN30, ZSCAN29, ZNF444, ZNF397, ZKSCAN4, ZNF496, ZKSCAN3
Complex 08030.1: CASTOR2, PAEP, SESN2, GRB10, NRF1, WDR59, SEH1L, WDR24, PITHD1, MIOS
Complex 08031.1: A8CG34, B3GALT4, ASIC1, ASIC2
Complex 08032.1: ATP6V0E1, AQP5, TCIRG1, ATP6V0A2
Complex 08033.1: ARVCF, CTNND1, CDH1, CDH2, CDH3, APC, CTNNA2, CTNNA1, CTNNB1, ZFP82, CTNNBIP1, CDH10
Complex 08034.1: HTRA2, TRAF2, TRAF1, BIRC3, IKBKE, TANK, DIABLO
Complex 08035.1: CCDC102B, CCDC102A, PAWR
Complex 08036.1: HRC, ZNF101
Complex 08037.1: CDK16, CDK17, CDK18, TTC29, CDK15
Complex 08038.1: HNRNPCL1, HNRNPC
Complex 08039.1: MYL12B, MYL3, IQGAP1, MYL6, IQGAP2, MYH14, FBXO40
